URE2–GLN3

Organism: Saccharomyces cerevisiae S288C
Cofactors: Phosphate

Reactions it takes part in
URE2–GLN3 => Nitrogen regulatory protein GLN3 + Transcriptional regulator URE2 + Phosphate; catalysed by Serine/threonine-protein phosphatase PP1-1

Subunits
Transcriptional regulator URE2 (URE2, UniProt P23202). Plays an important role in nitrogen catabolite repression. Down-regulates the expression of many genes involved in nitrogen utilization by inhibiting the GATA transcriptional activators GLN3 and GAT1. Under good nitrogen conditions, binds to the phosphorylated forms of GLN3 and GAT1 and sequesters them in the cytoplasm, preventing transcription of genes expressed upon nitrogen limitation. Is also an atypical glutaredoxin without a catalytical cysteine residue. Has glutathione peroxidase and thiol:disulfide oxidoreductase activities in both native and fibrillar form. Also shows insulin disulfide reductase and dehydroascorbic acid reductase (DHAR) actvites.
Nitrogen regulatory protein GLN3 (GLN3, UniProt P18494). Positive nitrogen regulatory protein. Required for the activation of transcription of a number of genes (including the allantoin pathway genes) in response to the replacement of glutamine by glutamate as source of nitrogen. Binds the nitrogen upstream activation sequence of GLN1, the gene encoding glutamine synthetase. URE2 may catalytically inactivate GLN3 in response to an increase in the intracellular concentration of glutamine.